Celastrol elicits antitumor effects by inhibiting the STAT3 pathway through ROS accumulation in non-small cell lung cancer
Celastrol elicits antitumor effects by inhibiting the STAT3 pathway through ROS accumulation in non-small cell lung cancer. Zhucheng Zhao, et al. J Transl Med. 2022;20:525. PMC9652895, F7

Mechanism of celastrol against NSCLC. Celastrol activated mitochondrial ROS to trigger endoplasmic reticulum stress and inhibited IL-6/STAT3 pathway to induce apoptosis in NSCLC

Automatic matches of the figure's words to Homo sapiens gene names (unchecked): IL6, JAK2, STAT3, IL6R, ATF4, BAX, BCL2
Automatic matches of the figure's words to Mus musculus gene names (unchecked): Il6, Jak2, Stat3, Atf4, Bax, Bcl2, oh
